1,6-dinitropyrene
Rattus norvegicus, Comparative Toxicogenomics Database, MeSH C033309

Interactions in context:
- CYP1A1 protein affects the metabolism of 1,6-dinitropyrene (PMID 2180560)
- CYP1A2 protein affects the metabolism of 1,6-dinitropyrene (PMID 2180560)
- NQO1 protein results in increased reduction of 1,6-dinitropyrene (PMID 1774770)
- NQO1 protein results in increased susceptibility to 1,6-dinitropyrene (PMID 1774770)
